# FYN
Organism: Homo sapiens
Modification: phosphorylation
Protein name: Tyrosine-protein kinase Fyn

Substrates and sites (the sources may list a subunit or partner of the modifying enzyme):
1. AATK: Tyr73 [KEA; PMID 18691334]; Tyr93 [KEA; PMID 18691334]
2. ABL1: Tyr70 [PhosphoSite]; Tyr89 [KEA, PhosphoSite; PMID 16912036]; Tyr115 [PhosphoSite]; Tyr128 [PhosphoSite]; Tyr134 [HPRD, KEA, PhosphoSite, phosphoELM; PMID 12522270]; Tyr139 [PhosphoSite]; Tyr147 [KEA, PhosphoSite; PMID 16912036]; Tyr158 [KEA, PhosphoSite; PMID 16912036]; Tyr172 [PhosphoSite]; Tyr185 [PhosphoSite]; Tyr191 [KEA, PhosphoSite; PMID 16912036]; Tyr204 [HPRD, KEA, PhosphoSite, phosphoELM; PMID 12522270]; Tyr215 [PhosphoSite]; Tyr226 [NCI-PID, PhosphoSite; PMID 11847100, 16076903, 16787943]; Tyr234 [KEA, PhosphoSite; PMID 16912036]; Tyr245 [HPRD, PhosphoSite, phosphoELM]; Tyr393 [KEA, NCI-PID, PhosphoSite; PMID 17570479, 11847100, 16076903, 16787943]; Tyr412 [HPRD, PhosphoSite, phosphoELM]
3. ACP1: Tyr132 [HPRD, KEA, PhosphoSite, SIGNOR, phosphoELM; PMID 17016520, 9038134, 15951569]; Tyr133 [HPRD, KEA, PhosphoSite, SIGNOR; PMID 9038134]
4. ADD2: Tyr489 [PhosphoSite, REACH, RLIMS-P, Sparser; PMID 16765915, 18634768, 19838659, 29723216]
5. AGAP2: Tyr682 [PhosphoSite]; Tyr774 [PhosphoSite]; Tyr1038 [NCI-PID, PhosphoSite, SIGNOR; PMID 16841086, 18469807]; Tyr1130 [NCI-PID, PhosphoSite, SIGNOR; PMID 16841086, 18469807]
6. APP: Tyr757 [HPRD, PhosphoSite, REACH, SIGNOR, Sparser, phosphoELM; PMID 32751526, 33380425, 33466666, 18089558]
7. ARHGAP33: Tyr406 [HPRD, KEA, PhosphoSite, REACH, SIGNOR; PMID 16777849]
8. BCR: Tyr177 [HPRD, PhosphoSite, phosphoELM]
9. BSG: Tyr140 [PhosphoSite, SIGNOR; PMID 32291412]; Tyr183 [PhosphoSite, SIGNOR; PMID 32291412]
10. CAV1: Tyr14 [HPRD, KEA, PhosphoNetworks, PhosphoSite, REACH, SIGNOR, Sparser, phosphoELM; PMID 12921535, 14992595, 8632005, 16497584, 24632723, 25672415]
11. CBL: Tyr700 [HPRD, KEA, PhosphoNetworks, PhosphoSite, phosphoELM; PMID 10829062, 11239464, 11994282, 11997497, 12522270, 17570479, 9102067, 9525940, 9890970]; Tyr731 [HPRD, KEA, PhosphoNetworks, PhosphoSite, REACH, RLIMS-P, SIGNOR, Sparser, phosphoELM; PMID 10092522, 10799548, 11239464, 11994282, 15556646, 9890970, 10934191, 12604776, 9525940, 19860593, 19904769, 22880054]; Tyr774 [HPRD, KEA, PhosphoSite, phosphoELM; PMID 10829062, 11239464, 11994282, 12522270, 12604776, 9525940]
12. CD226: Tyr322 [PhosphoSite, REACH, Sparser; PMID 21750737, 32774149, 33670993]
13. CD247: Tyr111 [HPRD, KEA, PhosphoSite, phosphoELM; PMID 12522270, 15144186, 15592455, 15659558, 16094384, 8578591, 96108162, 9677202]; Tyr122 [KEA; PMID 12522270, 15659558, 16094384, 96108162, 9677202]; Tyr123 [HPRD, KEA, PhosphoSite, phosphoELM; PMID 12522270, 15659558, 16094384, 8578591, 96108162, 9677202]
14. CD300LB: Tyr188 [PhosphoSite, SIGNOR, dbPTM; PMID 16920917, 17928527]
15. CD300LF: Tyr236 [PhosphoSite, SIGNOR; PMID 17202342]; Tyr263 [PhosphoSite, SIGNOR; PMID 17202342]
16. CD3E: Tyr188 [HPRD, PhosphoSite, phosphoELM]; Tyr199 [HPRD, PhosphoSite, phosphoELM]
17. CD5: Tyr453 [HPRD, KEA, PhosphoSite, SIGNOR, phosphoELM; PMID 11298344, 15144186, 12522270, 15659558]; Tyr487 [HPRD, KEA, PhosphoSite, SIGNOR, phosphoELM; PMID 11298344]
18. CD79A: Tyr161 [HPRD, KEA; PMID 9531288]; Tyr199 [HPRD, KEA, PhosphoNetworks, PhosphoSite, Reactome, SIGNOR, phosphoELM; PMID 9531288, 17570479]
19. CD79B: Tyr92 [HPRD, KEA; PMID 9531288, 8077654]; Tyr103 [HPRD, KEA; PMID 9531288, 8077654]; Tyr196 [HPRD, KEA, Reactome, SIGNOR, phosphoELM; PMID 9531288, 8077654]; Tyr197 [HPRD, PhosphoNetworks, PhosphoSite, phosphoELM]; Tyr207 [HPRD, KEA, Reactome, SIGNOR, phosphoELM; PMID 9531288, 8077654]; Tyr208 [HPRD, PhosphoNetworks, PhosphoSite, phosphoELM]
20. CDK5: Tyr15 [HPRD, KEA, PhosphoSite, REACH, SIGNOR, Sparser, phosphoELM; PMID 12372285, 16497976, 18691976, 19413330, 19901323, 20068231, 10896159, 14757045, 9038181, 20506281, 24872417, 29063113]
21. CHN2: Tyr21 [PhosphoSite, SIGNOR; PMID 17560670]
22. CLIC5: Tyr33 [PhosphoSite, SIGNOR; PMID 10930415]
23. CNN1: Tyr182 [HPRD, KEA, PhosphoSite, SIGNOR; PMID 15206927]; Tyr261 [HPRD, KEA, PhosphoSite, SIGNOR; PMID 15206927]
24. CNN3: Tyr261 [HPRD, KEA, PhosphoSite, SIGNOR, phosphoELM; PMID 15206927]
25. CRMP1: Tyr504 [PhosphoSite, REACH, Sparser; PMID 20506281, 32655376, 33449368]; Tyr618 [HPRD, PhosphoSite]
26. CTLA4: Tyr201 [HPRD, KEA, PhosphoSite, SIGNOR, phosphoELM; PMID 9973379, 10842319, 9813138]; Tyr218 [REACH, SIGNOR; PMID 9973379]
27. CTNNB1: Tyr142 [HPRD, KEA, PhosphoNetworks, PhosphoSite, REACH, SIGNOR, Sparser, dbPTM, phosphoELM; PMID 12640114, 19305742, 22264731, 22340496, 24511551, 25803041, 26509276, 33987980, 20026641]
28. CTNND1: Tyr112 [NCI-PID, REACH, dbPTM; PMID 17194753, 26477567]
29. CTTN: Tyr421 [PhosphoSite, Sparser; PMID 29172953]; Tyr446 [PhosphoSite, RLIMS-P; PMID 27363897]; Tyr453 [PhosphoSite]; Tyr470 [PhosphoSite, Sparser; PMID 29172953]; Tyr486 [PhosphoSite]
30. DCBLD2: Tyr565 [PhosphoSite, SIGNOR; PMID 23770091]; Tyr569 [PhosphoSite]; Ser618 [PhosphoSite]; Tyr621 [PhosphoSite, SIGNOR; PMID 23770091]; Tyr649 [PhosphoSite]; Tyr655 [PhosphoSite, SIGNOR; PMID 23770091]; Ser657 [PhosphoSite]; Tyr663 [PhosphoSite]; Tyr666 [PhosphoSite, SIGNOR; PMID 23770091]; Tyr677 [PhosphoSite, SIGNOR; PMID 23770091]; Tyr715 [PhosphoSite]; Tyr732 [PhosphoSite, SIGNOR; PMID 23770091]; Tyr750 [PhosphoSite, SIGNOR; PMID 23770091]
31. DCC: Tyr1261 [SIGNOR; PMID 15557120]; Tyr1420 [REACH, SIGNOR, Sparser; PMID 15557120, 18616430, 21849478, 22588057, 30108487]
32. DLG2: Tyr348 [KEA, SIGNOR; PMID 13129934]
33. DLG4: Tyr523 [PhosphoSite, REACH, SIGNOR, Sparser; PMID 18721130, 25720756]; Tyr566 [PhosphoSite]
34. DPYSL2: Tyr32 [REACH, RLIMS-P, Sparser, dbPTM; PMID 19652227, 22443207, 30565051, 31680630, 32655376, 19690332]
35. ERBB2: Tyr877 [PhosphoSite, REACH; PMID 21499296]
36. FCGR2A: Tyr280 [HPRD, KEA, PhosphoNetworks; PMID 8756631]; Tyr281 [HPRD, KEA, PhosphoSite, phosphoELM; PMID 8756631]; Tyr287 [HPRD, KEA; PMID 8756631]; Tyr288 [HPRD, KEA, PhosphoSite, Reactome, SIGNOR, phosphoELM; PMID 8756631]; Tyr303 [HPRD, KEA, PhosphoNetworks; PMID 8756631]; Tyr304 [HPRD, KEA, PhosphoSite, Reactome, SIGNOR, phosphoELM; PMID 8756631]
37. FCGR2B: Tyr292 [HPRD, PhosphoSite, phosphoELM]
38. FCGR2C: Tyr294 [SIGNOR; PMID 8756631]; Tyr310 [PhosphoSite]
39. FLOT1: Tyr160 [PhosphoSite, REACH; PMID 32297092]
40. FLOT2: Tyr163 [PhosphoSite, REACH, Sparser; PMID 19258392, 32297092]
41. FUS: Tyr526 [PhosphoSite]
42. FYB1: Tyr559 [PhosphoSite]; Tyr569 [PhosphoSite]; Tyr571 [PhosphoSite]; Tyr581 [HPRD, PhosphoSite, phosphoELM]; Tyr595 [HPRD, KEA, PhosphoNetworks, PhosphoSite, SIGNOR, phosphoELM; PMID 10570256, 10409671]; Tyr605 [HPRD, PhosphoSite, phosphoELM]; Tyr625 [PhosphoSite]; Tyr651 [HPRD, KEA, PhosphoSite, SIGNOR, phosphoELM; PMID 10570256, 10409671]; Tyr697 [HPRD, KEA, PhosphoNetworks; PMID 10570256, 10409671]; Tyr707 [HPRD, PhosphoSite, phosphoELM]; Tyr755 [PhosphoSite]; Tyr757 [PhosphoSite]; Tyr771 [PhosphoSite]; Tyr780 [PhosphoSite]; Tyr811 [HPRD, PhosphoSite]; Tyr813 [HPRD, PhosphoSite]; Tyr827 [PhosphoSite]; Tyr836 [PhosphoSite]
43. FYN: Tyr28 [HPRD, KEA, PhosphoSite, SIGNOR, phosphoELM; PMID 9425276]; Tyr30 [HPRD, KEA, PhosphoSite, RLIMS-P, SIGNOR, phosphoELM; PMID 9425276]; Tyr39 [HPRD, KEA, PhosphoSite, SIGNOR, phosphoELM; PMID 9425276]; Tyr185 [PhosphoSite]; Tyr213 [PhosphoSite]; Tyr214 [PhosphoSite]; Tyr365 [HPRD, KEA; PMID 16497976, 1985196, 20058876, 20068231]; Tyr417 [HPRD, KEA; PMID 16497976, 1985196, 20058876, 20068231]; Tyr420 [HPRD, KEA, PhosphoSite, REACH, RLIMS-P, SIGNOR, phosphoELM; PMID 16497976, 1985196, 20058876, 20068231, 17192257, 18088087, 9425276, 22080863, 23967147, 26224309, 26441977, 27521342]
44. GRB10: Tyr9 [HPRD, KEA; PMID 10871840]; Tyr67 [HPRD, KEA, PhosphoSite, SIGNOR, phosphoELM; PMID 10871840]
45. GRIN2A: Tyr943 [PhosphoSite]; Tyr1105 [HPRD, PhosphoSite, SIGNOR; PMID 10195142]; Tyr1118 [PhosphoSite]; Tyr1187 [PhosphoSite]; Tyr1246 [PhosphoSite]; Tyr1267 [HPRD, PhosphoSite, SIGNOR; PMID 10195142]; Tyr1325 [PhosphoSite, SIGNOR; PMID 19834457]; Tyr1387 [SIGNOR; PMID 10195142]
46. GRIN2B: Tyr932 [HPRD, KEA, SIGNOR; PMID 11024032]; Tyr1039 [HPRD, KEA, PhosphoSite, SIGNOR; PMID 11024032]; Tyr1070 [HPRD, KEA, REACH, SIGNOR; PMID 11024032, 26229100]; Tyr1109 [HPRD, KEA, SIGNOR; PMID 11024032]; Tyr1252 [HPRD, KEA, REACH, SIGNOR, Sparser; PMID 11024032, 18673451, 19482714, 21896318, 23127881, 23357553]; Tyr1336 [HPRD, KEA, REACH, SIGNOR, Sparser; PMID 11024032, 18673451, 18694808, 19482714, 21896318, 23357553]; Tyr1474 [HPRD, KEA, PhosphoSite, REACH, SIGNOR, Sparser; PMID 11024032, 11483655, 16190898, 18673451, 18932218, 19026408, 19477150, 19482714, 19874789, 20053906, 20722721, 21054385, 21686074, 22009355, 23127881, 23162743, 23357553, 24611998, 25364767, 27134685, 28497343, 28526038, 29098072, 29413525, 29780350, 30482274, 30800052, 31551781, 32580508, 33013322, 33285637, 33363455, 34195199]
47. H3-3B: Ser11 [HPRD, PhosphoSite, SIGNOR, phosphoELM; PMID 15537652]
48. IFITM3: Tyr20 [PhosphoSite, REACH, RLIMS-P, SIGNOR, Sparser; PMID 24627473, 25599080, 30687247]
49. IKBKG: Tyr374 [PhosphoSite, REACH, SIGNOR; PMID 23131831]
50. IRS1: Tyr896 [KEA; PMID 11259577]; Tyr1179 [KEA; PMID 8631859]
51. ITCH: Tyr379 [KEA; PMID 16387660]; Tyr420 [KEA, PhosphoSite, SIGNOR, dbPTM, phosphoELM; PMID 16387660, 17053785]
52. ITPR1: Tyr338 [HPRD, KEA, PhosphoSite, phosphoELM; PMID 14761954]; Tyr353 [HPRD, KEA, PhosphoNetworks, PhosphoSite, REACH, RLIMS-P, SIGNOR, Sparser, phosphoELM; PMID 14761954, 28598420, 32516742]
53. JUP: Tyr133 [HPRD, KEA, PhosphoSite; PMID 14517306]; Tyr550 [HPRD, KEA, PhosphoSite, SIGNOR; PMID 14517306]
54. KCND3: Tyr108 [SIGNOR; PMID 22198508]
55. KIRREL1: Tyr605 [SIGNOR; PMID 18258597]; Tyr606 [NCI-PID, SIGNOR; PMID 10504499, 12668668, 12846735, 15579503, 16543952, 18212058, 18258597]
56. LAT: Tyr200 [SIGNOR; PMID 16938345]; Tyr220 [SIGNOR; PMID 16938345]
57. MAG: Tyr620 [HPRD, KEA, SIGNOR; PMID 7525550]
58. MAP2: Tyr50 [PhosphoSite]; Tyr67 [KEA, PhosphoNetworks, PhosphoSite, RLIMS-P, phosphoELM; PMID 15536091]
59. MAPK14: Tyr323 [KEA, PhosphoSite, SIGNOR, phosphoELM; PMID 15735648]
60. MAPT: Tyr18 [PhosphoSite, REACH, RLIMS-P, SIGNOR, Sparser; PMID 14999081, 20110615, 20609109, 20812151, 21741124, 21794954, 22121920, 22482453, 22783199, 24646911, 24860422, 25963821, 27693185, 28033507, 28526038, 29036830, 30800052, 31524157, 31698056, 32116515, 32231518, 32456185, 32665013, 32751526, 33363455, 33488497, 34239348]
61. MED28: Tyr64 [SIGNOR; PMID 16899217]
62. NFE2L2: Tyr576 [PhosphoSite, REACH, RLIMS-P, SIGNOR, Sparser; PMID 17403689, 19538984, 19666107, 21097520, 23041058, 23434765, 23781297, 23830626, 24116287, 25534706, 26640614, 26674355, 27047795, 27230643, 27233051, 27340506, 28383481, 28708100, 29261130, 30116482, 32198118, 32245255, 32545924, 32882952, 34012501]
63. NMT1: Tyr180 [HPRD, KEA, PhosphoSite, SIGNOR, phosphoELM; PMID 11594778]
64. NOX4: Tyr566 [PhosphoSite, REACH, SIGNOR; PMID 27833552, 27525436]
65. PAG1: Tyr317 [PhosphoSite, RLIMS-P, SIGNOR, dbPTM; PMID 16920712, 17905674, 10790433, 18070987, 18083107, 19690332]
66. PECAM1: Tyr690 [PhosphoSite]; Tyr713 [PhosphoSite, Reactome]
67. PGD: Tyr481 [PhosphoSite, SIGNOR; PMID 30824700]
68. PLCG2: Tyr743 [KEA, PhosphoSite, phosphoELM; PMID 12181444]; Tyr753 [HPRD, KEA, PhosphoSite, SIGNOR, phosphoELM; PMID 11507089, 11606584, 12181444, 15144186, 7682059]; Tyr759 [HPRD, KEA, PhosphoNetworks, PhosphoSite, SIGNOR, phosphoELM; PMID 12181444, 16497976, 19901323, 7682059, 11507089, 11606584, 14656219]
69. PLD2: Tyr165 [KEA; PMID 15282299]; Tyr470 [KEA; PMID 15282299]
70. PLXNA1: Tyr1608 [PhosphoSite]; Tyr1679 [PhosphoSite]
71. PLXNA2: Tyr1605 [PhosphoSite, Sparser; PMID 29091353]; Tyr1677 [PhosphoSite]
72. PRC1: Tyr464 [PhosphoSite]
73. PRKAA2: Tyr436 [PhosphoSite, REACH, SIGNOR; PMID 27626315]
74. PRKACA: Tyr70 [PhosphoSite, SIGNOR; PMID 30274258]
75. PRKCD: Tyr187 [KEA; PMID 11927579]; Tyr313 [NCI-PID, REACH, SIGNOR, Sparser; PMID 10319993, 21801747, 26157004, 28259175, 31031625, 32565338, 33995031]
76. PROM1: Tyr828 [PhosphoSite]; Tyr852 [PhosphoSite]
77. PTGS2: Tyr446 [PhosphoSite, REACH, SIGNOR, Sparser; PMID 24970799]
78. PTK2: Tyr397 [NCI-PID, REACH, SIGNOR; PMID 10753828, 11369622, 12590707, 15728464, 19917775]
79. PTPRF: Tyr1852 [HPRD, KEA; PMID 12496362]; Tyr1861 [HPRD, KEA; PMID 12496362]
80. PTPRJ: Tyr1311 [PhosphoSite, REACH, SIGNOR, Sparser; PMID 26556953, 22898603]; Tyr1320 [PhosphoSite, REACH, SIGNOR, Sparser; PMID 26556953, 22898603]
81. PTPRT: Tyr915 [PhosphoSite]; Tyr1030 [PhosphoSite]
82. PXN: Tyr118 [HPRD, PhosphoSite, phosphoELM]
83. RPS6KA3: Tyr470 [KEA, PhosphoSite; PMID 18156174]; Tyr483 [KEA, PhosphoSite; PMID 18156174]; Tyr488 [KEA, PhosphoSite, phosphoELM; PMID 18156174]; Tyr529 [KEA, PhosphoSite, REACH, SIGNOR, Sparser; PMID 18156174]; Tyr580 [KEA, PhosphoSite; PMID 18156174]; Tyr644 [KEA, PhosphoSite; PMID 18156174]; Tyr707 [HPRD, KEA, PhosphoSite, phosphoELM; PMID 12601080]
84. RTN4: Tyr694 [PhosphoSite]
85. SCN5A: Tyr1494 [PhosphoSite, phosphoELM]; Tyr1495 [PhosphoSite, SIGNOR, phosphoELM; PMID 15831816]
86. SCN9A: Tyr1481 [PhosphoSite]; Tyr1482 [PhosphoSite]
87. SHC1: Tyr318 [HPRD, KEA; PMID 10482988, 10764799, 10816433, 10896916, 10921922, 11075717, 12237775, 16497976, 17016520, 17389395, 18452278, 18578522, 18669648, 19651622, 19664994, 19901323, 20068231, 20230923, 9121430, 9446569, 9710204, 9741627]; Tyr349 [SIGNOR; PMID 9710204]; Tyr350 [PhosphoNetworks, SIGNOR; PMID 9710204]; Tyr427 [HPRD, KEA, PhosphoNetworks, SIGNOR; PMID 10482988, 10764799, 10816433, 10896916, 10921922, 11075717, 12237775, 16497976, 17016520, 17389395, 18452278, 18578522, 18669648, 19651622, 19664994, 19901323, 20068231, 20230923, 9121430, 9446569, 9710204, 9741627, 12522270, 15592455, 8610109, 8702728, 9685404, 9927207]; Tyr428 [HPRD, PhosphoSite, phosphoELM]
88. SIGLEC10: Tyr667 [PhosphoSite, phosphoELM]
89. SKAP1: Tyr219 [KEA, PhosphoSite, phosphoELM; PMID 11909961]; Tyr232 [KEA, PhosphoSite, phosphoELM; PMID 11909961]; Tyr271 [dbPTM; PMID 19690332]; Tyr295 [PhosphoSite]; Tyr298 [PhosphoSite]
90. SLAMF1: Tyr281 [HPRD, KEA, PhosphoNetworks, PhosphoSite, SIGNOR, phosphoELM; PMID 11806999]; Tyr307 [HPRD, KEA, PhosphoNetworks, PhosphoSite, SIGNOR, phosphoELM; PMID 11806999]; Tyr327 [HPRD, KEA, PhosphoNetworks, PhosphoSite, SIGNOR, phosphoELM; PMID 11806999, 15315965]
91. SNCA: Tyr125 [HPRD, NCI-PID, PhosphoSite, REACH, Sparser, dbPTM, phosphoELM; PMID 11162638, 11744621, 12096713, 11078745, 17188242, 24860424, 28671665, 12893833]
92. STAM2: Tyr291 [PhosphoSite]; Tyr371 [PhosphoSite]; Tyr374 [PhosphoSite]
93. STAT3: Tyr705 [NCI-PID, PhosphoSite, REACH; PMID 10815799, 11404481, 27023048, 9344858, 9484840]
94. STK11: Tyr261 [REACH, SIGNOR, Sparser; PMID 20142099, 21428801, 24586906, 27416781, 32336052]
95. TGFB1I1: Tyr43 [KEA, PhosphoNetworks; PMID 11856738]; Tyr60 [KEA, PhosphoSite, SIGNOR, dbPTM, phosphoELM; PMID 10838081, 11856738]
96. TIGIT: Tyr225 [PhosphoSite]
97. TNK2: Tyr284 [HPRD, KEA; PMID 14506255, 17389395, 16472662]
98. TOM1L1: Tyr460 [HPRD, KEA, PhosphoSite, SIGNOR; PMID 11711534]
99. TRIO: Tyr2681 [SIGNOR; PMID 23230270]
100. TRPC4: Tyr959 [dbPTM; PMID 16144838]
101. TXK: Tyr420 [HPRD, KEA, PhosphoSite, REACH, SIGNOR, dbPTM, phosphoELM; PMID 11353545, 18027204, 12081135]
102. WAS: Tyr291 [SIGNOR, Sparser, dbPTM; PMID 25709608, 14707117, 12235133, 15592455, 18083107, 18088087, 19690332]
103. ZDHHC5: Tyr533 [REACH, RLIMS-P, SIGNOR, Sparser; PMID 26334723, 31547976]